Type: stimulus
Organism: Homo sapiens

Targets:
- [this stimulus] up-regulates HIF-1 complex (complex) (indirect). PMID 27692180
- [this stimulus] up-regulates the activity of HIF1A. PMID 11248550
- [this stimulus] up-regulates KDM4B (indirect). PMID 30759871
- [this stimulus] up-regulates NPTX1 (indirect). PMID 15115814
- [this stimulus] up-regulates SDC4 (indirect). PMID 26084985
- [this stimulus] down-regulates EGLN1 (indirect). PMID 32755251
- [this stimulus] down-regulates EGLN2 (indirect). PMID 24990963
- [this stimulus] down-regulates EGLN3 (indirect). PMID 24990963
- [this stimulus] represses the expression of hsa-miR-150-3p (microRNA) (indirect). PMID 26622579
- [this stimulus] up-regulates hsa-miR-181a-5p (microRNA) by post transcriptional regulation (indirect). PMID 26013170

Regulator: Hypoxia
Identifier: SIGNOR-ST25